Reaction: Chondroitin sulfate E (GalNAc4,6diS-GlcA), degradation product 1 (MNXM10954) + sulfate (MNXM58) = Chondroitin sulfate E (GalNAc4,6diS-GlcA), free chain (MNXM8413) + H2O (WATER)
Not balanced or not checked.
Compounds:
- Chondroitin sulfate E (GalNAc4,6diS-GlcA), degradation product 1 (MNXM10954; biggM:cs_e_deg1)
- sulfate (MNXM58; chebi:16189), O4S, charge -2, SMILES O=S(=O)([O-])[O-]
- Chondroitin sulfate E (GalNAc4,6diS-GlcA), free chain (MNXM8413; biggM:cs_e)
- H2O (WATER; mnx:WATER), H2O, charge 0, SMILES [H]O[H]

The same reaction in each source database:
- BiGG: Chondroitin sulfate E (GalNAc4,6diS-GlcA), degradation product 1 + H+ + Sulfate = Chondroitin sulfate E (GalNAc4,6diS-GlcA), free chain + H2O H2O

Names: N-acetylgalactosamine-4-sulfatase, lysosomal

Source identifiers: BiGG S4TASE4ly
MetaNetX MNXR104182
